RAB5C: pathway-derived functional interactions
Reactome functional interaction network. Organism: Homo sapiens.

- RAB5C is functionally linked, without direction, to [same complex, shared input] TBC1D3.
- RAB5C is functionally linked, without direction, to [same complex] GGA1, GGA2, GGA3, RABEP1, RABGEF1.